Thalidomide
organism not stated, Comparative Toxicogenomics Database, MeSH D013792

Thalidomide results in decreased expression of:
- CXCL8, IL5, IL6, TNF (PMID 17013434)
- CCL2 (PMID 21788198)

Thalidomide results in increased expression of:
- IFNG, IL10, IL2 (PMID 17013434)
- PLAUR, SERPINE1 (PMID 21788198)

Thalidomide results in decreased activity of protein:
- FGFR2 (PMID 30834740)
- TEK (PMID 21788198)

Thalidomide results in decreased chemical synthesis of protein:
- TNF (PMID 15140182)
